A KEGG ortholog group

Reactions catalysed:
* ATP + 5'-Phosphoribosyl-N-formylglycinamide + L-Glutamine + H2O <=> ADP + Orthophosphate + 2-(Formamido)-N1-(5'-phosphoribosyl)acetamidine + L-Glutamate (R04463)

Pathways:
* Purine metabolism (map00230)
* Metabolic pathways (map01100)
* Biosynthesis of secondary metabolites (map01110)

Modules:
* De novo purine biosynthesis, PRPP + glutamine => IMP (M00048)

Functional classification:
* Enzymes > 6. Ligases > 6.3  Forming carbon-nitrogen bonds > 6.3.5  Carbon-nitrogen ligases with glutamine as amido-N-donor > 6.3.5.3  phosphoribosylformylglycinamidine synthase

The ortholog described above: phosphoribosylformylglycinamidine synthase subunit PurSL
KEGG ortholog K23270
Symbol: purSL
EC: 6.3.5.3

Cross-references:
* COG: COG1828 COG0046
* GO: 0004642
